# Kir4.1-alpha-1-syntrophin complex

Organism: Mus musculus
Source: CORUM
Cell line: cortical astrocytes
Purification: coimmunoprecipitation; cross-linking studies
Reference: PMID 15102837

The results suggest that Kir4.1 is localized in glial cells by its association with the DGC through a PDZ domain-mediated interaction with alpha-syntrophin and suggest an important role for the DGC in central nervous system physiology.

Subunits (2):
- Kcnj10 (potassium inwardly-rectifying channel, subfamily J, member 10): ATP-sensitive inward rectifier potassium channel 10
- Snta1 (syntrophin, acidic 1): Alpha-1-syntrophin

Functions: cation transmembrane transporter activity; cation transport; ion channel activity; plasma membrane
